MNXR204475: reaction in the MetaNetX namespace

Reaction: (S)-carnitine [side 1] + gamma-butyrobetaine [side 2] = (S)-carnitine [side 2] + gamma-butyrobetaine [side 1]
Mass and charge balanced. Transport between compartments.

The same reaction in each source database:
- VMH CRNt7: L-Carnitine [extracellular] + gamma-butyrobetaine [cytosol] => L-Carnitine [cytosol] + gamma-butyrobetaine [extracellular]
- VMH CRNt7pp: L-Carnitine [periplasm] + gamma-butyrobetaine [cytosol] => L-Carnitine [cytosol] + gamma-butyrobetaine [periplasm]
